# Sinapate
KEGG compound C00482
Also called: Sinapic acid; 3,5-Dimethoxy-4-hydroxycinnamic acid

Properties:
- Formula: C11H12O5
- Exact mass: 224.0685
- Mol weight: 224.21

Reactions:
- ATP + Sinapate + CoA <=> AMP + Diphosphate + Sinapoyl-CoA (R02221, EC 6.2.1.12)
- S-Adenosyl-L-methionine + 5-Hydroxyferulic acid <=> S-Adenosyl-L-homocysteine + Sinapate (R02379, EC 2.1.1.68)
- UDP-glucose + Sinapate <=> UDP + 1-O-Sinapoyl-beta-D-glucose (R02380, EC 2.4.1.120, 2.4.1.126)
- Sinapine + H2O <=> Sinapate + Choline (R02381, EC 3.1.1.49)
- Sinapoyl aldehyde + NAD+ + H2O <=> Sinapate + NADH + H+ (R07441, EC 1.2.1.68)
- Sinapoyl aldehyde + NADP+ + H2O <=> Sinapate + NADPH + H+ (R07442, EC 1.2.1.68)
- UDP-glucose + Sinapate <=> UDP + 4-O-beta-D-Glucosyl-sinapate (R08533, EC 2.4.1.126)
- 1-O-Sinapoyl-beta-D-glucose + Cyanidin 3-O-glucoside <=> Sinapate + Cyanidin 3,5-O-diglucoside (R10261, EC 2.4.1.299)
- Pelargonidin 3-O-glucoside + 1-O-Sinapoyl-beta-D-glucose <=> Pelargonin + Sinapate (R10298, EC 2.4.1.299)
- Delphinidin 3-O-glucoside + 1-O-Sinapoyl-beta-D-glucose <=> Delphinidin 3,5-diglucoside + Sinapate (R10299, EC 2.4.1.299)

Pathways:
- Phenylpropanoid biosynthesis (map00940)
- Biosynthesis of phenylpropanoids (map01061)
- Metabolic pathways (map01100)
- Biosynthesis of secondary metabolites (map01110)

Classification:
- Phytochemical compounds > Phenylpropanoids > Monolignols > Sinapate derivatives

Cross-references:
- CAS: 530-59-6 7362-37-0
- PubChem: 3765
- KNApSAcK: C00002776 C00034327
- PDB-CCD: SXX[PDBj]
- NIKKAJI: J11.713G
